TtrR regulon
Edwardsiella tarda EIB202, RegPrecise 3

Biological process: Tetrathionate reduction
Effector: Tetrathionate
Regulator family: LuxR
Regulator locus tag: ETAE_1645
Regulog: TtrR - Enterobacteriales
Regulator type: Transcription factor
Regulation mode: activator
Size: 5 genes in 2 operons
Method: comparative genomics reconstruction; positions are relative to the first gene's start codon

Regulated operons:
- ttrS-ttrR. Site: CCTATTGTGGAAAACCACAATAGC at -85 (score 6.7). Genes: ttrS (ETAE_1646): Tetrathionate reduction sensor protein TtrS; ttrR (ETAE_1645): Tetrathionate reduction response regulator protein TtrR, LuxR family.
- ttrB-ttrC-ttrA. Site: GCTATTGTGGTTTTCCACAATAGG at -131 (score 6.7). Genes: ttrB (ETAE_1647): Tetrathionate reductase, subunit B; ttrC (ETAE_1648): Tetrathionate reductase subunit C; ttrA (ETAE_1649): Tetrathionate reductase subunit A.
